3-O-(N-acetyl-beta-D-glucosaminyl-(1->3)-alpha-L-fucosyl)-L-seryl-[EGF-like domain protein] (cpd43247) in ModelSEED biochemistry

Formed in:
- UDP-N-acetylglucosamine + 3-O-(alpha-L-fucosyl)-L-seryl-[EGF-like domain protein] <=> UDP + H+ + 3-O-(N-acetyl-beta-D-glucosaminyl-(1->3)-alpha-L-fucosyl)-L-seryl-[EGF-like domain protein] (rxn56937)
Consumed in:
- UDP-D-galactopyranose + 3-O-(N-acetyl-beta-D-glucosaminyl-(1->3)-alpha-L-fucosyl)-L-seryl-[EGF-like domain protein] <=> UDP + H+ + 3-O-(beta-D-Gal-(1->4)-beta-D-GlcNAc-(1->3)-alpha-L-Fuc)-L-seryl-[EGF-like domain protein] (rxn56938)